AMP biosynthesis via salvage pathway in Drosophila pseudoobscura pseudoobscura (Fruit fly)

Class: Purine metabolism

Sub-pathway: AMP from adenine
Step 1 of 1: Adenine phosphoribosyltransferase, gene Aprt, UniProt P54363, EC 2.4.2.7
  AMP + diphosphate = 5-phospho-alpha-D-ribose 1-diphosphate + adenine [RHEA:16609]
  Location: Cytoplasm
  Function: Catalyzes a salvage reaction resulting in the formation of AMP, that is energically less costly than de novo synthesis.
